ASB3
Type: protein
Organism: Homo sapiens
Identifier: Q9Y575
Protein name: Ankyrin repeat and SOCS box protein 3

Targets:
1. ASB3 up-regulates the activity of VCB-Cul2 (complex) by binding. PMID 15899873
2. ASB3 destabilizes TNFRSF1B by binding. PMID 15899873